Pathway figure: SCF and its active ingredients protect against inflammation in NDs
Paper: Schisandra chinensis Fructus and Its Active Ingredients as Promising Resources for the Treatment of Neurological Diseases. Minyu Zhang, et al. Int J Mol Sci. 2018 Jul;19(7):1970. PMC6073455, F4
Automatic matches of the figure's words to Homo sapiens gene names (unchecked): TNF, TLR4, TOLLIP, FADD, MYD88, TRADD, TRAF2, TRAF6, MKKS

Caption: SCF and its active ingredients protect against inflammation in NDs. In the inflammatory response, TLR4 recognizes lipopolysaccharide (LPS), and then binds to the MyD88 Toll structure, forming a TLR-MyD active complex. Then, the complex recruits and activates the IL-1 receptor-associated kinase (IRAK), which is associated with tumor necrosis factor-associated factor 6 (TRAF6), activating the downstream mitogen-activated protein kinases (MAPK) pathway [,]. Meanwhile, TNFR1 binds to TNF, and interacts with receptor-interacting protein (RIP), activating the downstream inhibitory kappa B kinase (IKK) and MAPK pathway [,]. Phosphorylation of IκB protein leads to degradation of the protein, promotes nuclear translocation of nuclear factor-κB (NF-κB), and transfers NF-κB to the nucleus []. At the same time, the activation of the MAPK pathway leads to the production of activator protein-1 (AP-1), which is phosphorylated, and then enters the nucleus. Activation of NF-κB and AP-1 can lead to over-expression of the inflammatory factors, such as TNF-α, IL-1β, IL-6, IL-8, and IL-10, resulting a series of inflammatory reactions [,,,]. The protective effect of SCF and its active ingredients are shown in orange.
